MNXR204331: reaction in the MetaNetX namespace

Reaction: Prostaglandin J2 [side 1] = Prostaglandin J2 [side 2]
Mass and charge balanced. Transport between compartments.

The same reaction in each source database:
- VMH C05957td: Prostaglandin J2 [cytosol] => Prostaglandin J2 [extracellular]
